Interleukin-25 receptor
Class: catalytic receptor
Family: IL-17 receptor family
Subunits: Interleukin 17 receptor B|Interleukin 17 receptor A

Ligands:
- Endogenous: IL-17B [IL17B] (agonist; human)
- Endogenous: IL-25 [IL25] (agonist; human)